Pathway figure: Major steps in MP3 and H-cell development
Paper: Formation and specification of a Drosophila dopaminergic precursor cell. Joseph D. Watson, et al. Development. 2012 Sep 15;139(18):3316-3325. PMC3424042, Fig. 8
Candidate Drosophila melanogaster genes, from OCR of the figure and alias matching: sim, S1P, en, wg, MP1, gsb-n, gsb, hh, mnb, sib, numb, tup, Va, SoxN, DAT, 5-HT1A, Vmat, ple, pie, nub, pdm2

Caption: Major steps in MP3 and H-cell development. A single segment is shown. (A) sim commits mesectodermal cells to an MP4 fate. (B) wg signaling activates slp1/2 expression in the anterior region, which represses en and commits cells to an MP1 fate (pink). (C) hh signaling directs a group of anterior cells to an MP3 fate (green) by activating expression of gsb/gsb-n. (D) Notch signaling selects one cell in the MP3 cluster to become MP3. (E) H-cell and H-cell sib fates are determined by Notch signaling and asymmetric localization of Numb. gsb/gsb-n activate expression of l(1)sc and tup in the H-cell. (F) l(1)sc and tup control H-cell-specific gene expression and differentiation. Genes expressed in common between the H-cell and H-cell sib are regulated by a different pathway.
